Organism: Methanopyrus kandleri (strain AV19 / DSM 6324 / JCM 9639 / NBRC 100938)

Sub-pathway: L-histidine from 5-phospho-alpha-D-ribose 1-diphosphate
Step 1 of 9: ATP phosphoribosyltransferase, gene hisG (MK0365), UniProt Q8TYD5, EC 2.4.2.17
  1-(5-phospho-beta-D-ribosyl)-ATP + diphosphate = 5-phospho-alpha-D-ribose 1-diphosphate + ATP [RHEA:18473]
  Cofactors: Mg(2+)
  Regulation: Feedback inhibited by histidine.
  Location: Cytoplasm
  Evidence for the pathway: by sequence model
Step 2 of 9: Phosphoribosyl-ATP pyrophosphatase, gene hisE (MK0500), UniProt P58835, EC 3.6.1.31
  1-(5-phospho-beta-D-ribosyl)-ATP + H2O = 1-(5-phospho-beta-D-ribosyl)-5'-AMP + diphosphate + H(+) [RHEA:22828]
  Location: Cytoplasm
Step 3 of 9: Phosphoribosyl-AMP cyclohydrolase, gene hisI (MK1537), UniProt P58836, EC 3.5.4.19
  1-(5-phospho-beta-D-ribosyl)-5'-AMP + H2O = 1-(5-phospho-beta-D-ribosyl)-5-[(5-phospho-beta-D-ribosylamino)methylideneamino]imidazole-4-carboxamide [RHEA:20049]
  Cofactors: Mg(2+), Zn(2+)
  Location: Cytoplasm
  Function: Catalyzes the hydrolysis of the adenine ring of phosphoribosyl-AMP.
  Evidence for the pathway: by sequence model
Step 4 of 9: 1-(5-phosphoribosyl)-5-[(5-phosphoribosylamino)methylideneamino] imidazole-4-carboxamide isomerase, gene hisA (MK0364), UniProt Q8TYD6, EC 5.3.1.16
  1-(5-phospho-beta-D-ribosyl)-5-[(5-phospho-beta-D-ribosylamino)methylideneamino]imidazole-4-carboxamide = 5-[(5-phospho-1-deoxy-D-ribulos-1-ylimino)methylamino]-1-(5-phospho-beta-D-ribosyl)imidazole-4-carboxamide [RHEA:15469]
  Location: Cytoplasm
  Evidence for the pathway: by sequence model
Step 5 of 9: Imidazole glycerol phosphate synthase subunit HisF, gene hisF (MK0173), UniProt Q8TYW8, EC 4.3.2.10
  5-[(5-phospho-1-deoxy-D-ribulos-1-ylimino)methylamino]-1-(5-phospho-beta-D-ribosyl)imidazole-4-carboxamide + L-glutamine = D-erythro-1-(imidazol-4-yl)glycerol 3-phosphate + 5-amino-1-(5-phospho-beta-D-ribosyl)imidazole-4-carboxamide + L-glutamate + H(+) [RHEA:24793]
  Location: Cytoplasm
  Evidence for the pathway: by sequence model
Step 5 of 9: Imidazole glycerol phosphate synthase subunit HisH, gene hisH (MK1510), UniProt Q8TV83, EC 4.3.2.10, 3.5.1.2
  5-[(5-phospho-1-deoxy-D-ribulos-1-ylimino)methylamino]-1-(5-phospho-beta-D-ribosyl)imidazole-4-carboxamide + L-glutamine = D-erythro-1-(imidazol-4-yl)glycerol 3-phosphate + 5-amino-1-(5-phospho-beta-D-ribosyl)imidazole-4-carboxamide + L-glutamate + H(+) [RHEA:24793]
  L-glutamine + H2O = L-glutamate + NH4(+) [RHEA:15889]
  Location: Cytoplasm
  Evidence for the pathway: by sequence model
Step 6 of 9: Imidazoleglycerol-phosphate dehydratase, gene hisB (MK0855), UniProt P58879, EC 4.2.1.19
  D-erythro-1-(imidazol-4-yl)glycerol 3-phosphate = 3-(imidazol-4-yl)-2-oxopropyl phosphate + H2O [RHEA:11040]
  Location: Cytoplasm
  Evidence for the pathway: by sequence model
Step 7 of 9: Histidinol-phosphate aminotransferase, gene hisC (MK1426), UniProt Q8TVG3, EC 2.6.1.9
  L-histidinol phosphate + 2-oxoglutarate = 3-(imidazol-4-yl)-2-oxopropyl phosphate + L-glutamate [RHEA:23744]
  Cofactors: pyridoxal 5'-phosphate
  Evidence for the pathway: by sequence model
Step 9 of 9: Histidinol dehydrogenase, gene hisD (MK0711), UniProt Q8TXG3, EC 1.1.1.23
  L-histidinol + 2 NAD(+) + H2O = L-histidine + 2 NADH + 3 H(+) [RHEA:20641]
  Cofactors: Zn(2+)
  Evidence for the pathway: by sequence model

Pathway: L-histidine biosynthesis (amino-acid biosynthesis) in Methanopyrus kandleri (strain AV19 / DSM 6324 / JCM 9639 / NBRC 100938).
